Curated chemical-gene interactions, Comparative Toxicogenomics Database (part 4 of 6)
Organism: Ovis aries

- [[the compound co-treated with Pantothenic Acid co-treated with INS protein co-treated with Dexamethasone co-treated with 1-Methyl-3-isobutylxanthine co-treated with Rosiglitazone] results in increased susceptibility to bisphenol A] which results in decreased expression of MERTK mRNA (PMID 35504463)
- [[the compound co-treated with Pantothenic Acid co-treated with INS protein co-treated with Dexamethasone co-treated with 1-Methyl-3-isobutylxanthine co-treated with Rosiglitazone] results in increased susceptibility to bisphenol A] which results in decreased expression of METRNL mRNA (PMID 35504463)
- [[the compound co-treated with Pantothenic Acid co-treated with INS protein co-treated with Dexamethasone co-treated with 1-Methyl-3-isobutylxanthine co-treated with Rosiglitazone] results in increased susceptibility to bisphenol A] which results in decreased expression of MICAL1 mRNA (PMID 35504463)
- [[the compound co-treated with Pantothenic Acid co-treated with INS protein co-treated with Dexamethasone co-treated with 1-Methyl-3-isobutylxanthine co-treated with Rosiglitazone] results in increased susceptibility to bisphenol A] which results in decreased expression of MID1 mRNA (PMID 35504463)
- [[the compound co-treated with Pantothenic Acid co-treated with INS protein co-treated with Dexamethasone co-treated with 1-Methyl-3-isobutylxanthine co-treated with Rosiglitazone] results in increased susceptibility to bisphenol A] which results in decreased expression of MID2 mRNA (PMID 35504463)
- [[the compound co-treated with Pantothenic Acid co-treated with INS protein co-treated with Dexamethasone co-treated with 1-Methyl-3-isobutylxanthine co-treated with Rosiglitazone] results in increased susceptibility to bisphenol A] which results in decreased expression of MME mRNA (PMID 35504463)
- [[the compound co-treated with Pantothenic Acid co-treated with INS protein co-treated with Dexamethasone co-treated with 1-Methyl-3-isobutylxanthine co-treated with Rosiglitazone] results in increased susceptibility to bisphenol A] which results in decreased expression of MMP13 mRNA (PMID 35504463)
- [[the compound co-treated with Pantothenic Acid co-treated with INS protein co-treated with Dexamethasone co-treated with 1-Methyl-3-isobutylxanthine co-treated with Rosiglitazone] results in increased susceptibility to bisphenol A] which results in decreased expression of MTCL2 mRNA (PMID 35504463)
- [[the compound co-treated with Pantothenic Acid co-treated with INS protein co-treated with Dexamethasone co-treated with 1-Methyl-3-isobutylxanthine co-treated with Rosiglitazone] results in increased susceptibility to bisphenol A] which results in decreased expression of MXRA5 mRNA (PMID 35504463)
- [[the compound co-treated with Pantothenic Acid co-treated with INS protein co-treated with Dexamethasone co-treated with 1-Methyl-3-isobutylxanthine co-treated with Rosiglitazone] results in increased susceptibility to bisphenol A] which results in decreased expression of MYEF2 mRNA (PMID 35504463)
- [[the compound co-treated with Pantothenic Acid co-treated with INS protein co-treated with Dexamethasone co-treated with 1-Methyl-3-isobutylxanthine co-treated with Rosiglitazone] results in increased susceptibility to bisphenol A] which results in decreased expression of MYO6 mRNA (PMID 35504463)
- [[the compound co-treated with Pantothenic Acid co-treated with INS protein co-treated with Dexamethasone co-treated with 1-Methyl-3-isobutylxanthine co-treated with Rosiglitazone] results in increased susceptibility to bisphenol A] which results in decreased expression of MYO9A mRNA (PMID 35504463)
- [[the compound co-treated with Pantothenic Acid co-treated with INS protein co-treated with Dexamethasone co-treated with 1-Methyl-3-isobutylxanthine co-treated with Rosiglitazone] results in increased susceptibility to bisphenol A] which results in decreased expression of N4BP1 mRNA (PMID 35504463)
- [[the compound co-treated with Pantothenic Acid co-treated with INS protein co-treated with Dexamethasone co-treated with 1-Methyl-3-isobutylxanthine co-treated with Rosiglitazone] results in increased susceptibility to bisphenol A] which results in decreased expression of NAALADL2 mRNA (PMID 35504463)
- [[the compound co-treated with Pantothenic Acid co-treated with INS protein co-treated with Dexamethasone co-treated with 1-Methyl-3-isobutylxanthine co-treated with Rosiglitazone] results in increased susceptibility to bisphenol A] which results in decreased expression of NBEAL1 mRNA (PMID 35504463)
- [[the compound co-treated with Pantothenic Acid co-treated with INS protein co-treated with Dexamethasone co-treated with 1-Methyl-3-isobutylxanthine co-treated with Rosiglitazone] results in increased susceptibility to bisphenol A] which results in decreased expression of NCAM1 mRNA (PMID 35504463)
- [[the compound co-treated with Pantothenic Acid co-treated with INS protein co-treated with Dexamethasone co-treated with 1-Methyl-3-isobutylxanthine co-treated with Rosiglitazone] results in increased susceptibility to bisphenol A] which results in decreased expression of NCKAP5 mRNA (PMID 35504463)
- [[the compound co-treated with Pantothenic Acid co-treated with INS protein co-treated with Dexamethasone co-treated with 1-Methyl-3-isobutylxanthine co-treated with Rosiglitazone] results in increased susceptibility to bisphenol A] which results in decreased expression of NEB mRNA (PMID 35504463)
- [[the compound co-treated with Pantothenic Acid co-treated with INS protein co-treated with Dexamethasone co-treated with 1-Methyl-3-isobutylxanthine co-treated with Rosiglitazone] results in increased susceptibility to bisphenol A] which results in decreased expression of NEDD4L mRNA (PMID 35504463)
- [[the compound co-treated with Pantothenic Acid co-treated with INS protein co-treated with Dexamethasone co-treated with 1-Methyl-3-isobutylxanthine co-treated with Rosiglitazone] results in increased susceptibility to bisphenol A] which results in decreased expression of NELL2 mRNA (PMID 35504463)
- [[the compound co-treated with Pantothenic Acid co-treated with INS protein co-treated with Dexamethasone co-treated with 1-Methyl-3-isobutylxanthine co-treated with Rosiglitazone] results in increased susceptibility to bisphenol A] which results in decreased expression of NES mRNA (PMID 35504463)
- [[the compound co-treated with Pantothenic Acid co-treated with INS protein co-treated with Dexamethasone co-treated with 1-Methyl-3-isobutylxanthine co-treated with Rosiglitazone] results in increased susceptibility to bisphenol A] which results in decreased expression of NEXMIF mRNA (PMID 35504463)
- [[the compound co-treated with Pantothenic Acid co-treated with INS protein co-treated with Dexamethasone co-treated with 1-Methyl-3-isobutylxanthine co-treated with Rosiglitazone] results in increased susceptibility to bisphenol A] which results in decreased expression of NFAT5 mRNA (PMID 35504463)
- [[the compound co-treated with Pantothenic Acid co-treated with INS protein co-treated with Dexamethasone co-treated with 1-Methyl-3-isobutylxanthine co-treated with Rosiglitazone] results in increased susceptibility to bisphenol A] which results in decreased expression of NHLRC2 mRNA (PMID 35504463)
- [[the compound co-treated with Pantothenic Acid co-treated with INS protein co-treated with Dexamethasone co-treated with 1-Methyl-3-isobutylxanthine co-treated with Rosiglitazone] results in increased susceptibility to bisphenol A] which results in decreased expression of NHSL2 mRNA (PMID 35504463)
- [[the compound co-treated with Pantothenic Acid co-treated with INS protein co-treated with Dexamethasone co-treated with 1-Methyl-3-isobutylxanthine co-treated with Rosiglitazone] results in increased susceptibility to bisphenol A] which results in decreased expression of NHSL3 mRNA (PMID 35504463)
- [[the compound co-treated with Pantothenic Acid co-treated with INS protein co-treated with Dexamethasone co-treated with 1-Methyl-3-isobutylxanthine co-treated with Rosiglitazone] results in increased susceptibility to bisphenol A] which results in decreased expression of NHS mRNA (PMID 35504463)
- [[the compound co-treated with Pantothenic Acid co-treated with INS protein co-treated with Dexamethasone co-treated with 1-Methyl-3-isobutylxanthine co-treated with Rosiglitazone] results in increased susceptibility to bisphenol A] which results in decreased expression of NOL4L mRNA (PMID 35504463)
- [[the compound co-treated with Pantothenic Acid co-treated with INS protein co-treated with Dexamethasone co-treated with 1-Methyl-3-isobutylxanthine co-treated with Rosiglitazone] results in increased susceptibility to bisphenol A] which results in decreased expression of NOTCH3 mRNA (PMID 35504463)
- [[the compound co-treated with Pantothenic Acid co-treated with INS protein co-treated with Dexamethasone co-treated with 1-Methyl-3-isobutylxanthine co-treated with Rosiglitazone] results in increased susceptibility to bisphenol A] which results in decreased expression of NR4A1 mRNA (PMID 35504463)
- [[the compound co-treated with Pantothenic Acid co-treated with INS protein co-treated with Dexamethasone co-treated with 1-Methyl-3-isobutylxanthine co-treated with Rosiglitazone] results in increased susceptibility to bisphenol A] which results in decreased expression of NSD3 mRNA (PMID 35504463)
- [[the compound co-treated with Pantothenic Acid co-treated with INS protein co-treated with Dexamethasone co-treated with 1-Methyl-3-isobutylxanthine co-treated with Rosiglitazone] results in increased susceptibility to bisphenol A] which results in decreased expression of NSG1 mRNA (PMID 35504463)
- [[the compound co-treated with Pantothenic Acid co-treated with INS protein co-treated with Dexamethasone co-treated with 1-Methyl-3-isobutylxanthine co-treated with Rosiglitazone] results in increased susceptibility to bisphenol A] which results in decreased expression of NTN4 mRNA (PMID 35504463)
- [[the compound co-treated with Pantothenic Acid co-treated with INS protein co-treated with Dexamethasone co-treated with 1-Methyl-3-isobutylxanthine co-treated with Rosiglitazone] results in increased susceptibility to bisphenol A] which results in decreased expression of NTRK2 mRNA (PMID 35504463)
- [[the compound co-treated with Pantothenic Acid co-treated with INS protein co-treated with Dexamethasone co-treated with 1-Methyl-3-isobutylxanthine co-treated with Rosiglitazone] results in increased susceptibility to bisphenol A] which results in decreased expression of OCA2 mRNA (PMID 35504463)
- [[the compound co-treated with Pantothenic Acid co-treated with INS protein co-treated with Dexamethasone co-treated with 1-Methyl-3-isobutylxanthine co-treated with Rosiglitazone] results in increased susceptibility to bisphenol A] which results in decreased expression of PAK3 mRNA (PMID 35504463)
- [[the compound co-treated with Pantothenic Acid co-treated with INS protein co-treated with Dexamethasone co-treated with 1-Methyl-3-isobutylxanthine co-treated with Rosiglitazone] results in increased susceptibility to bisphenol A] which results in decreased expression of PAMR1 mRNA (PMID 35504463)
- [[the compound co-treated with Pantothenic Acid co-treated with INS protein co-treated with Dexamethasone co-treated with 1-Methyl-3-isobutylxanthine co-treated with Rosiglitazone] results in increased susceptibility to bisphenol A] which results in decreased expression of PAPPA mRNA (PMID 35504463)
- [[the compound co-treated with Pantothenic Acid co-treated with INS protein co-treated with Dexamethasone co-treated with 1-Methyl-3-isobutylxanthine co-treated with Rosiglitazone] results in increased susceptibility to bisphenol A] which results in decreased expression of PAPSS2 mRNA (PMID 35504463)
- [[the compound co-treated with Pantothenic Acid co-treated with INS protein co-treated with Dexamethasone co-treated with 1-Methyl-3-isobutylxanthine co-treated with Rosiglitazone] results in increased susceptibility to bisphenol A] which results in decreased expression of PARM1 mRNA (PMID 35504463)
- [[the compound co-treated with Pantothenic Acid co-treated with INS protein co-treated with Dexamethasone co-treated with 1-Methyl-3-isobutylxanthine co-treated with Rosiglitazone] results in increased susceptibility to bisphenol A] which results in decreased expression of PAX8 mRNA (PMID 35504463)
- [[the compound co-treated with Pantothenic Acid co-treated with INS protein co-treated with Dexamethasone co-treated with 1-Methyl-3-isobutylxanthine co-treated with Rosiglitazone] results in increased susceptibility to bisphenol A] which results in decreased expression of PCDH10 mRNA (PMID 35504463)
- [[the compound co-treated with Pantothenic Acid co-treated with INS protein co-treated with Dexamethasone co-treated with 1-Methyl-3-isobutylxanthine co-treated with Rosiglitazone] results in increased susceptibility to bisphenol A] which results in decreased expression of PCLO mRNA (PMID 35504463)
- [[the compound co-treated with Pantothenic Acid co-treated with INS protein co-treated with Dexamethasone co-treated with 1-Methyl-3-isobutylxanthine co-treated with Rosiglitazone] results in increased susceptibility to bisphenol A] which results in decreased expression of PC mRNA (PMID 35504463)
- [[the compound co-treated with Pantothenic Acid co-treated with INS protein co-treated with Dexamethasone co-treated with 1-Methyl-3-isobutylxanthine co-treated with Rosiglitazone] results in increased susceptibility to bisphenol A] which results in decreased expression of PCNX1 mRNA (PMID 35504463)
- [[the compound co-treated with Pantothenic Acid co-treated with INS protein co-treated with Dexamethasone co-treated with 1-Methyl-3-isobutylxanthine co-treated with Rosiglitazone] results in increased susceptibility to bisphenol A] which results in decreased expression of PDE3A mRNA (PMID 35504463)
- [[the compound co-treated with Pantothenic Acid co-treated with INS protein co-treated with Dexamethasone co-treated with 1-Methyl-3-isobutylxanthine co-treated with Rosiglitazone] results in increased susceptibility to bisphenol A] which results in decreased expression of PDZK1 mRNA (PMID 35504463)
- [[the compound co-treated with Pantothenic Acid co-treated with INS protein co-treated with Dexamethasone co-treated with 1-Methyl-3-isobutylxanthine co-treated with Rosiglitazone] results in increased susceptibility to bisphenol A] which results in decreased expression of PFKL mRNA (PMID 35504463)
- [[the compound co-treated with Pantothenic Acid co-treated with INS protein co-treated with Dexamethasone co-treated with 1-Methyl-3-isobutylxanthine co-treated with Rosiglitazone] results in increased susceptibility to bisphenol A] which results in decreased expression of PGAM2 mRNA (PMID 35504463)
- [[the compound co-treated with Pantothenic Acid co-treated with INS protein co-treated with Dexamethasone co-treated with 1-Methyl-3-isobutylxanthine co-treated with Rosiglitazone] results in increased susceptibility to bisphenol A] which results in decreased expression of PGM2L1 mRNA (PMID 35504463)
- [[the compound co-treated with Pantothenic Acid co-treated with INS protein co-treated with Dexamethasone co-treated with 1-Methyl-3-isobutylxanthine co-treated with Rosiglitazone] results in increased susceptibility to bisphenol A] which results in decreased expression of PHC3 mRNA (PMID 35504463)
- [[the compound co-treated with Pantothenic Acid co-treated with INS protein co-treated with Dexamethasone co-treated with 1-Methyl-3-isobutylxanthine co-treated with Rosiglitazone] results in increased susceptibility to bisphenol A] which results in decreased expression of PHLDB2 mRNA (PMID 35504463)
- [[the compound co-treated with Pantothenic Acid co-treated with INS protein co-treated with Dexamethasone co-treated with 1-Methyl-3-isobutylxanthine co-treated with Rosiglitazone] results in increased susceptibility to bisphenol A] which results in decreased expression of PIK3C2A mRNA (PMID 35504463)
- [[the compound co-treated with Pantothenic Acid co-treated with INS protein co-treated with Dexamethasone co-treated with 1-Methyl-3-isobutylxanthine co-treated with Rosiglitazone] results in increased susceptibility to bisphenol A] which results in decreased expression of PIK3C2B mRNA (PMID 35504463)
- [[the compound co-treated with Pantothenic Acid co-treated with INS protein co-treated with Dexamethasone co-treated with 1-Methyl-3-isobutylxanthine co-treated with Rosiglitazone] results in increased susceptibility to bisphenol A] which results in decreased expression of PIK3CB mRNA (PMID 35504463)
- [[the compound co-treated with Pantothenic Acid co-treated with INS protein co-treated with Dexamethasone co-treated with 1-Methyl-3-isobutylxanthine co-treated with Rosiglitazone] results in increased susceptibility to bisphenol A] which results in decreased expression of PLCB4 mRNA (PMID 35504463)
- [[the compound co-treated with Pantothenic Acid co-treated with INS protein co-treated with Dexamethasone co-treated with 1-Methyl-3-isobutylxanthine co-treated with Rosiglitazone] results in increased susceptibility to bisphenol A] which results in decreased expression of PLEKHA7 mRNA (PMID 35504463)
- [[the compound co-treated with Pantothenic Acid co-treated with INS protein co-treated with Dexamethasone co-treated with 1-Methyl-3-isobutylxanthine co-treated with Rosiglitazone] results in increased susceptibility to bisphenol A] which results in decreased expression of PLEKHG1 mRNA (PMID 35504463)
- [[the compound co-treated with Pantothenic Acid co-treated with INS protein co-treated with Dexamethasone co-treated with 1-Methyl-3-isobutylxanthine co-treated with Rosiglitazone] results in increased susceptibility to bisphenol A] which results in decreased expression of PLEKHG3 mRNA (PMID 35504463)
- [[the compound co-treated with Pantothenic Acid co-treated with INS protein co-treated with Dexamethasone co-treated with 1-Methyl-3-isobutylxanthine co-treated with Rosiglitazone] results in increased susceptibility to bisphenol A] which results in decreased expression of PLK3 mRNA (PMID 35504463)
- [[the compound co-treated with Pantothenic Acid co-treated with INS protein co-treated with Dexamethasone co-treated with 1-Methyl-3-isobutylxanthine co-treated with Rosiglitazone] results in increased susceptibility to bisphenol A] which results in decreased expression of PLPPR3 mRNA (PMID 35504463)
- [[the compound co-treated with Pantothenic Acid co-treated with INS protein co-treated with Dexamethasone co-treated with 1-Methyl-3-isobutylxanthine co-treated with Rosiglitazone] results in increased susceptibility to bisphenol A] which results in decreased expression of PLS1 mRNA (PMID 35504463)
- [[the compound co-treated with Pantothenic Acid co-treated with INS protein co-treated with Dexamethasone co-treated with 1-Methyl-3-isobutylxanthine co-treated with Rosiglitazone] results in increased susceptibility to bisphenol A] which results in decreased expression of PLXNA2 mRNA (PMID 35504463)
- [[the compound co-treated with Pantothenic Acid co-treated with INS protein co-treated with Dexamethasone co-treated with 1-Methyl-3-isobutylxanthine co-treated with Rosiglitazone] results in increased susceptibility to bisphenol A] which results in decreased expression of PLXNC1 mRNA (PMID 35504463)
- [[the compound co-treated with Pantothenic Acid co-treated with INS protein co-treated with Dexamethasone co-treated with 1-Methyl-3-isobutylxanthine co-treated with Rosiglitazone] results in increased susceptibility to bisphenol A] which results in decreased expression of PMEPA1 mRNA (PMID 35504463)
- [[the compound co-treated with Pantothenic Acid co-treated with INS protein co-treated with Dexamethasone co-treated with 1-Methyl-3-isobutylxanthine co-treated with Rosiglitazone] results in increased susceptibility to bisphenol A] which results in decreased expression of PMP22 mRNA (PMID 35504463)
- [[the compound co-treated with Pantothenic Acid co-treated with INS protein co-treated with Dexamethasone co-treated with 1-Methyl-3-isobutylxanthine co-treated with Rosiglitazone] results in increased susceptibility to bisphenol A] which results in decreased expression of POU2F1 mRNA (PMID 35504463)
- [[the compound co-treated with Pantothenic Acid co-treated with INS protein co-treated with Dexamethasone co-treated with 1-Methyl-3-isobutylxanthine co-treated with Rosiglitazone] results in increased susceptibility to bisphenol A] which results in decreased expression of PPARA mRNA (PMID 35504463)
- [[the compound co-treated with Pantothenic Acid co-treated with INS protein co-treated with Dexamethasone co-treated with 1-Methyl-3-isobutylxanthine co-treated with Rosiglitazone] results in increased susceptibility to bisphenol A] which results in decreased expression of PPARGC1A mRNA (PMID 35504463)
- [[the compound co-treated with Pantothenic Acid co-treated with INS protein co-treated with Dexamethasone co-treated with 1-Methyl-3-isobutylxanthine co-treated with Rosiglitazone] results in increased susceptibility to bisphenol A] which results in decreased expression of PPFIA4 mRNA (PMID 35504463)
- [[the compound co-treated with Pantothenic Acid co-treated with INS protein co-treated with Dexamethasone co-treated with 1-Methyl-3-isobutylxanthine co-treated with Rosiglitazone] results in increased susceptibility to bisphenol A] which results in decreased expression of PPFIBP2 mRNA (PMID 35504463)
- [[the compound co-treated with Pantothenic Acid co-treated with INS protein co-treated with Dexamethasone co-treated with 1-Methyl-3-isobutylxanthine co-treated with Rosiglitazone] results in increased susceptibility to bisphenol A] which results in decreased expression of PPM1K mRNA (PMID 35504463)
- [[the compound co-treated with Pantothenic Acid co-treated with INS protein co-treated with Dexamethasone co-treated with 1-Methyl-3-isobutylxanthine co-treated with Rosiglitazone] results in increased susceptibility to bisphenol A] which results in decreased expression of PPP1R16B mRNA (PMID 35504463)
- [[the compound co-treated with Pantothenic Acid co-treated with INS protein co-treated with Dexamethasone co-treated with 1-Methyl-3-isobutylxanthine co-treated with Rosiglitazone] results in increased susceptibility to bisphenol A] which results in decreased expression of PPP2R3A mRNA (PMID 35504463)
- [[the compound co-treated with Pantothenic Acid co-treated with INS protein co-treated with Dexamethasone co-treated with 1-Methyl-3-isobutylxanthine co-treated with Rosiglitazone] results in increased susceptibility to bisphenol A] which results in decreased expression of PRKACB mRNA (PMID 35504463)
- [[the compound co-treated with Pantothenic Acid co-treated with INS protein co-treated with Dexamethasone co-treated with 1-Methyl-3-isobutylxanthine co-treated with Rosiglitazone] results in increased susceptibility to bisphenol A] which results in decreased expression of PRKG2 mRNA (PMID 35504463)
- [[the compound co-treated with Pantothenic Acid co-treated with INS protein co-treated with Dexamethasone co-treated with 1-Methyl-3-isobutylxanthine co-treated with Rosiglitazone] results in increased susceptibility to bisphenol A] which results in decreased expression of PROCR mRNA (PMID 35504463)
- [[the compound co-treated with Pantothenic Acid co-treated with INS protein co-treated with Dexamethasone co-treated with 1-Methyl-3-isobutylxanthine co-treated with Rosiglitazone] results in increased susceptibility to bisphenol A] which results in decreased expression of PROM1 mRNA (PMID 35504463)
- [[the compound co-treated with Pantothenic Acid co-treated with INS protein co-treated with Dexamethasone co-treated with 1-Methyl-3-isobutylxanthine co-treated with Rosiglitazone] results in increased susceptibility to bisphenol A] which results in decreased expression of PRR5L mRNA (PMID 35504463)
- [[the compound co-treated with Pantothenic Acid co-treated with INS protein co-treated with Dexamethasone co-treated with 1-Methyl-3-isobutylxanthine co-treated with Rosiglitazone] results in increased susceptibility to bisphenol A] which results in decreased expression of PRRC2B mRNA (PMID 35504463)
- [[the compound co-treated with Pantothenic Acid co-treated with INS protein co-treated with Dexamethasone co-treated with 1-Methyl-3-isobutylxanthine co-treated with Rosiglitazone] results in increased susceptibility to bisphenol A] which results in decreased expression of PRSS23 mRNA (PMID 35504463)
- [[the compound co-treated with Pantothenic Acid co-treated with INS protein co-treated with Dexamethasone co-treated with 1-Methyl-3-isobutylxanthine co-treated with Rosiglitazone] results in increased susceptibility to bisphenol A] which results in decreased expression of PRTG mRNA (PMID 35504463)
- [[the compound co-treated with Pantothenic Acid co-treated with INS protein co-treated with Dexamethasone co-treated with 1-Methyl-3-isobutylxanthine co-treated with Rosiglitazone] results in increased susceptibility to bisphenol A] which results in decreased expression of PTAR1 mRNA (PMID 35504463)
- [[the compound co-treated with Pantothenic Acid co-treated with INS protein co-treated with Dexamethasone co-treated with 1-Methyl-3-isobutylxanthine co-treated with Rosiglitazone] results in increased susceptibility to bisphenol A] which results in decreased expression of PTPN14 mRNA (PMID 35504463)
- [[the compound co-treated with Pantothenic Acid co-treated with INS protein co-treated with Dexamethasone co-treated with 1-Methyl-3-isobutylxanthine co-treated with Rosiglitazone] results in increased susceptibility to bisphenol A] which results in decreased expression of PTPRD mRNA (PMID 35504463)
- [[the compound co-treated with Pantothenic Acid co-treated with INS protein co-treated with Dexamethasone co-treated with 1-Methyl-3-isobutylxanthine co-treated with Rosiglitazone] results in increased susceptibility to bisphenol A] which results in decreased expression of PTPRJ mRNA (PMID 35504463)
- [[the compound co-treated with Pantothenic Acid co-treated with INS protein co-treated with Dexamethasone co-treated with 1-Methyl-3-isobutylxanthine co-treated with Rosiglitazone] results in increased susceptibility to bisphenol A] which results in decreased expression of QKI mRNA (PMID 35504463)
- [[the compound co-treated with Pantothenic Acid co-treated with INS protein co-treated with Dexamethasone co-treated with 1-Methyl-3-isobutylxanthine co-treated with Rosiglitazone] results in increased susceptibility to bisphenol A] which results in decreased expression of RAD54L2 mRNA (PMID 35504463)
- [[the compound co-treated with Pantothenic Acid co-treated with INS protein co-treated with Dexamethasone co-treated with 1-Methyl-3-isobutylxanthine co-treated with Rosiglitazone] results in increased susceptibility to bisphenol A] which results in decreased expression of RAPH1 mRNA (PMID 35504463)

Compound: Biotin (MeSH D001710)
